EC 2.7.13.3: histidine kinase (BRENDA) (part 14 of 16)

Protein in Azorhizobium caulinodans: fixL (P26489) [Kaminski 1991a, Kaminski 1991b]; ntrY (Q04850) [Pawlowski 1991]
Natural substrates and products in Azorhizobium caulinodans: the two-component regulatory system, NtrY/NtrX is involved in nitrogen fixation and metabolism. NtrY is likely to represent the transmembrane sensor protein element in a two-component regulatory system [Pawlowski 1991]
Localisation in Azorhizobium caulinodans: membrane (NtrY is likely to represent the transmembrane sensor protein element in the two-component regulatory system) [Pawlowski 1991]
Cloning in Azorhizobium caulinodans: kanamycin cartridges are inserted into the cloned fixL gene and recombined into the host genome [Kaminski 1991a]
Names used in Azorhizobium caulinodans: sensor protein fixL [Kaminski 1991a, Kaminski 1991b]; nitrogen regulation protein ntrY [Pawlowski 1991]

Protein in Fusobacterium nucleatum: C7Y58_09310 (Q8R5N6), C7Y58_07730 (Q8R5P0), C7Y58_05985 (Q8R693), C7Y58_04175 (Q8R6B2), C7Y58_04025 (Q8R6B7), C7Y58_01840 (Q8R6C3), C7Y58_01895 (Q8R6C4) [Kapatral 2002]
Names used in Fusobacterium nucleatum: autolysin sensor kinase [Kapatral 2002]; ethanolamine two-component sensor kinase [Kapatral 2002]; sensory transduction protein kinase [Kapatral 2002]; two component system histidine kinase [Kapatral 2002]; two-component sensor kinase czcS [Kapatral 2002]; two-component sensor kinase yesM [Kapatral 2002]

Protein in Synechococcus elongatus: PCC 7942, histidine kinase CikA [Mutsuda 2003]; PCC7942 [Vakonakis 2004]
Natural substrates and products in Synechococcus elongatus: ATP + protein L-histidine -> ADP + protein N-phospho-L-histidine (histidine kinase CikA resets the circadian clock) [Mutsuda 2003]; ATP + protein L-histidine -> ADP + protein N-phospho-L-histidine (the circadian clock-associated histidine kinase SasA is necessary for rubustness of the circadian rhythm of gene expression and involved in clock output) [Vakonakis 2004]
Names used in Synechococcus elongatus: histidine kinase CikA [Mutsuda 2003]; histidine kinase SasA [Vakonakis 2004]; SasA [Vakonakis 2004]

Protein in Homo sapiens: NME1 (P15531) (cf. EC 2.7.4.6) [Adam 2020]
Function in Homo sapiens: physiological function (NME1 depletion impacts migration and differentiation but not proliferation in neuroblastoma cells. Candidate targets of NME1 histidine kinase activity include ENO1, GAPDH, and PKM) [Adam 2020]
Localisation in Homo sapiens: cytoplasm [Adam 2020]
Post-translational modification in Homo sapiens: phosphoprotein (phosphorylation at residue H118) [Adam 2020]
Application in Homo sapiens: medicine (NME1 expression is associated with reduced overall and event-free survival of neuroblastoma patients and with the strongest associations of any of the NME family member genes. NME1 expression is also higher in tumors with MYCN oncogene amplification and in tumors from patients with stage 4 disease. Isoforms NME1/NMe2 and multiple phosphorylated His-containing proteins are found in all tested neuroblastoma cell lines and in xenograft neuroblastoma tumors. NME1 expression is asssociated with neuroblastoma cell migration and differentiation) [Adam 2020]
Names used in Homo sapiens: NM23 [Adam 2020]; NME1 [Adam 2020]

Protein in Rhodobacter capsulatus: ntrB (P09431) [Foster-Hartnett 1993, Jones 1989]; dctS (P37739) [Hamblin 1993]
Natural substrates and products in Rhodobacter capsulatus: the gene regulates transcription of the nifHDK operon and so limits the expression of nitrogen fixation activity to periods of low environmental concentrations of both oxygen and fixed nitrogen [Jones 1989]
Localisation in Rhodobacter capsulatus: membrane (membrane-bound sensor-kinase with two potential membrane-spanning sequences in the N-terminal region) [Hamblin 1993]
Names used in Rhodobacter capsulatus: nitrogen regulation protein ntrB [Foster-Hartnett 1993, Jones 1989]; C4-dicarboxylate transport sensor protein dctS [Hamblin 1993]

Protein in Haemophilus influenzae: arcB (P44578), narQ (P44604), qseC (P45336), phoR (P71380) [Fleischmann 1995]; qseC (P45336) [Langen 2000]
Names used in Haemophilus influenzae: aerobic respiration control sensor protein arcB homolog [Fleischmann 1995]; phosphate regulon sensor protein phoR [Fleischmann 1995]; sensor protein narQ homolog [Fleischmann 1995]; sensor protein qseC [Fleischmann 1995, Langen 2000]

Protein in Anabaena sp.: aphA (Q9LCC2), aphB (Q9R6X3) (aphA (Q9LCC2): strain PCC 7120; aphB (Q9R6X3): strain PCC 7120) [Kaneko 2001]; PCC 7120 [Ning 2004]
Natural substrates and products in Anabaena sp.: ATP + protein L-histidine -> ADP + protein N-phospho-L-histidine (the two-component histidine kinase alrO117 is involved in heterocyst development) [Ning 2004]
Names used in Anabaena sp.: cyanobacterial phytochrome A [Kaneko 2001]; cyanobacterial phytochrome B [Kaneko 2001]; alrO117 [Ning 2004]

Protein in Bacillus anthracis 34F2DELTA118: A0A2P0HDR3 (gene BA2291, the organism contains nine genes encoding putative sporulation histidine kinases) [Scaramozzino 2008]
Natural substrates and products in Bacillus anthracis 34F2DELTA118: GTP + protein-L-histidine <=> GDP + protein N-phospho-L-histidine (the enzyme is involved the transition between the vegetative cycle and sporulation, multiple sensor histidine kinases are induced to autophosphorylate in response to sporulation specific signals in the phosphorelay, the BA2291 protein may act as a phosphatase on the sporulation phosphorelay when present at elevated levels, overview) [Scaramozzino 2008]; GTP + Spo0F L-histidine <=> GDP + Spo0F N-phospho-L-histidine (a protein purified from Bacillus subtilis) [Scaramozzino 2008]; genes for orthologs of the sensor domain of the BA2291 kinase exist in virulence plasmids in this organism, and these proteins, when expressed, inhibit sporulation by converting BA2291 to an apparent phosphatase of the sporulation phosphorelay [Scaramozzino 2008]
Substrates and products in Bacillus anthracis 34F2DELTA118: GTP + protein-L-histidine <=> GDP + protein N-phospho-L-histidine (BA2291 is absolutely specific for guanine nucleotides in both the forward and reverse reactions, nucleotide specificity of BA2291, overview) [Scaramozzino 2008]; BA2291 performs GTP-dependent autophosphorylation [Scaramozzino 2008]

Protein in Alternaria longipes: Q09JB2, Q09JB3, Q09JB4, HK1 (Q09JB6), HK1 (Q09JB7), Q09JB8, Q09JB9 (Q09JB2: 19 different isolates, gene AlHK1; Q09JB3: 19 different isolates, gene AlHK1; Q09JB4: 19 different isolates, gene AlHK1; HK1 (Q09JB6): 19 different isolates, gene AlHK1; HK1 (Q09JB7): 19 different isolates, gene AlHK1; Q09JB8: 19 different isolates, gene AlHK1; Q09JB9: 19 different isolates, gene AlHK1) [Luo 2008]
Natural substrates and products in Alternaria longipes: AlHK1p is important for, but not the sole factor responsible for Alternaria longipes resistance to dicarboximide fungicides, e.g. dimethachlon, molecular basis of the fungicide resistance, overview [Luo 2008]
Substrates and products in Alternaria longipes: histidine kinase domain and response regulator domain form a two-component system [Luo 2008]
Cloning in Alternaria longipes: cloning of gene AlHK1 from 19 different isolates, DNA and amino acid sequence determination and analysis, sequence comparisons [Luo 2008]
Names used in Alternaria longipes: AlHK1p [Luo 2008]; group III two-component histidine kinase [Luo 2008]

Protein in Streptomyces coelicolor A3(2): ATCC BAA471D [Yeo 2008]; SCO3062 (Q9KZ83) [Yeo 2013b]
Natural substrates and products in Streptomyces coelicolor A3(2): ATP + DraR L-histidine -> ADP + DraR N-phospho-L-histidine [Yeo 2013b]; ATP + protein L-histidine -> ADP + protein N-phospho-L-histidine [Yeo 2013b]; a histidine kinase plays a role not only in the phosphorylation of its cognate response regulator but also in the dephosphorylation of the phosphorylated response regulator, acting as both kinase and phosphatase [Yeo 2013b]
Substrates and products in Streptomyces coelicolor A3(2): ATP + DraR L-histidine -> ADP + DraR N-phospho-L-histidine (autophosphorylation of DraK and subsequent phosphotransfer to its cognate response regulator protein DraR) [Yeo 2013b]

Protein in Geobacter sulfurreducens: GSU2755 (Q749I7) [Cheung 2009a]
Subunits in Geobacter sulfurreducens: monomer (gel filtration) [Cheung 2009a]
Crystal structure in Geobacter sulfurreducens: hanging drop vapor diffusion method, using 8% (v/v) isopropanol, 2% (w/v) PEG 3350, 150 mM calcium acetate, and 100 mM MES, pH 6.0, at 4°C [Cheung 2009a]
Cloning in Geobacter sulfurreducens: expressed in Escherichia coli BL21(DE3) cells [Cheung 2009a]
Purification in Geobacter sulfurreducens: glutathione Sepharose column chromatography and Superdex 75 gel filtration [Cheung 2009a]
Names used in Geobacter sulfurreducens: HK29S [Cheung 2009a]

Protein in Clostridium beijerinckii: A6LV61, A6M1W3 [Xin 2020]
Cloning in Clostridium beijerinckii: expression in Clostridium beijerinckii [Xin 2020]
Application in Clostridium beijerinckii: synthesis (the deletion of histidine kinases cbei2073 and cbei4484 results in significant change in butanol biosynthesis, with butanol production increased by 40.8 and 17.3% (13.8 g/L and 11.5 g/L vs. 9.8 g/L), respectively, compared to the wild-type. Faster butanol production rates are observed, with butanol productivity greatly increased by 40.0 and 20.0%, respectively. The sporulation frequencies of two histidine kinases inactivated strains decrease by 96.9 and 77.4%, respectively) [Xin 2020]
Names used in Clostridium beijerinckii: cbei2073 [Xin 2020]; cbei4484 [Xin 2020]; stage 0 sporulation protein A homolog [Xin 2020]

Protein in Actinoplanes missouriensis: studied in [Hashiguchi 2020]
Function in Actinoplanes missouriensis: physiological function (sporangia of an HhkA deletion mutant contain many distorted or ectopically germinated spores and scarcely open to release the spores under sporangium dehiscence-inducing conditions. HhkA regulates a signal transduction pathway involved in sporangium formation, spore dormancy, and sporangium dehiscence. Genes regulated by HhkA overlap mostly with global transcriptional activator TcrA-regulated genes. The interaction between HhkA and TcrA is very weak and probably transient) [Hashiguchi 2020]
Expression in Actinoplanes missouriensis: HhkA is actively transcribed during sporangium formation and dehiscence [Hashiguchi 2020]
Localisation in Actinoplanes missouriensis: no signal peptide or transmembrane region is predicted [Hashiguchi 2020]
Names used in Actinoplanes missouriensis: HhkA [Hashiguchi 2020]; orphan hybrid histidine kinase [Hashiguchi 2020]

Protein in Oryza sativa Japonica Group: HK1 (A3BE68) [Zhao 2020]
Function in Oryza sativa Japonica Group: physiological function (MHZ1 is autophosphorylated at a conserved histidine residue and can transfer the phosphoryl signal to the response regulator RR21 via the phosphotransfer proteins AHP1/2. This phosphorelay pathway is required for root ethylene responses. Ethylene receptor ERS2, via its GAF domain, physically interacts with MHZ1 and inhibits its kinase activity. MHZ1 acts at the level of ethylene perception and works together with the EIN2-mediated pathway to regulate root growth. MHZ1 overexpression enhances ethylene response in roots) [Zhao 2020]
Source tissue in Oryza sativa Japonica Group: root [Zhao 2020]
Post-translational modification in Oryza sativa Japonica Group: phosphoprotein (MHZ1 is autophosphorylated at a conserved histidine residue) [Zhao 2020]
Names used in Oryza sativa Japonica Group: LOC_Os06g44410 [Zhao 2020]; Mhz1 [Zhao 2020]

Protein in Lactiplantibacillus plantarum: plnB (Q48828) [Kleerebezem 2003, Diep 1995, Diep 1996, Diep 1994]
Natural substrates and products in Lactiplantibacillus plantarum: DNA sequences of plnB reveals that the product closely resembles members of bacterial two-component signal transduction systems. The finding that plnABCD are transcribed from a common promoter suggests that the biological role played by the bacteriocin is somehow related to the regulatory function of the two-component system located on the same operon [Diep 1994]
Cloning in Lactiplantibacillus plantarum: heterologous expression of the plnABCD operon in a Lactobacillus sake strain [Diep 1995]
Names used in Lactiplantibacillus plantarum: HISTIDIN kinase (histidine protein kinase PlnB, sensor protein) [Kleerebezem 2003, Diep 1995, Diep 1996, Diep 1994]; histidine protein kinase, sensor protein [Kleerebezem 2003]

Protein in Cucumis melo: ETR1 (O82436) (var. reticulatus) [Sato-Nara 1999]
Natural substrates and products in Cucumis melo: Cm-ETR1 mRNA is very high in the seeds and placenta. Marked increase of Cm-ETR1 mRNA parallels climacteric ethylene production. Cm-ETR1 plays a specific role not only in ripening but also in the early development of melon fruit [Sato-Nara 1999]
Source tissue in Cucumis melo: placenta (Cm-ETR1 mRNA is very high) [Sato-Nara 1999]; seed (Cm-ETR1 mRNA is very high) [Sato-Nara 1999]
Names used in Cucumis melo: ethylene receptor (MEETR1) (Cm-ETR1) [Sato-Nara 1999]

Protein in Pelargonium x hortorum: ETR2 (Q9XH57), ETR1 (Q9XH58) [Dervinis 2000]
Source tissue in Pelargonium x hortorum: floret (expressed in geranium florets long before they are receptive to pollination and transcript levels remain constant throughout floral development) [Dervinis 2000]
Cloning in Pelargonium x hortorum: isolation of cDNA [Dervinis 2000]
Names used in Pelargonium x hortorum: ethylene receptor 2 (PhETR2) [Dervinis 2000]; ethylene receptor12 (PhETR2) [Dervinis 2000]

Protein in Streptococcus agalactiae: A0A8G2N576 (belongs to the group B streptococci, strains A909 and COH1 are clinical isolates belonging to capsular polysaccharide serotype 1a and serotype III, respectively) [Gendrin 2015]
Function in Streptococcus agalactiae: malfunction (group B streptococci deficient in RgfC expression exhibit increased virulence, deletion of rgfC in group B streptococci strains lacking a functional RgfA increased systemic infection. Infection with the rgfC mutant increases induction of proinflammatory signaling pathways in vivo. 19 phosphopeptides corresponding to 12 proteins are differentially phosphorylated at aspartate, cysteine, serine, threonine, or tyrosine residues in the rgfC mutant. This includes aspartate phosphorylation of a tyrosine kinase, CpsD, and a transcriptional regulator. Over 200 genes show altered expression compared to the isogenic wild-type strain and included transcriptional regulators, transporters, and genes previously associated with group B streptococci pathogenesis. In the absence of RgfA, nonspecific RgfC signaling affects the expression of virulence factors and GBS pathogenesis. Sialic acid levels are higher in the DELTArgfCAd mutant than in wild-type A909, correlated with an increase in gene expression of the capsular polysaccharide operon. Sialylation of the group B streptococci capsular polysaccharide is critical for group B streptococci bloodstream infections and pathogenesis) [Gendrin 2015]; physiological function (the two-component system comprising the sensor histidine kinase RgfC and the response regulator RgfA mediate GBS binding to extracellular matrix components, such as fibrinogen. The sensor histidine kinase RgfC is involved in gene regulation in group B streptococci and affects group B streptococcal virulence factor expression independent of its response regulator RgfA. Enzyme RgfC regulates expression of capsular polysaccharide and serine protease genes in GBS A909. RgfC functions as a nonspecific or orphan kinase in group B streptococci strains) [Gendrin 2015]
Names used in Streptococcus agalactiae: RgfC [Gendrin 2015]; sensor histidine kinase [Gendrin 2015]

Protein in Hordeum vulgare subsp. vulgare: studied in [Hertig 2020]
Function in Hordeum vulgare subsp. vulgare: physiological function (repression of HK1 impairs cell specification in the central endosperm transfer cell region and the development of transfer cell morphology, and consecutively defects differentiation of adjacent endosperm tissues. Concomittantly, disturbed cell plate formation and fusion are observed at the initiation of endosperm cellularization, loss of transfer cell identity, compromised cell wall biogenesis and reduced transport capacities in aberrant cells and elucidated two-component signaling and hormone pathways that are mediated by HK1. Non-canonical auxin signaling elements are predicted as direct targets of HvHK1 as the main regulatory links governing cellularization of endosperm transfer cells) [Hertig 2020]
Localisation in Hordeum vulgare subsp. vulgare: membrane [Hertig 2020]
Source tissue in Hordeum vulgare subsp. vulgare: endosperm (HK1 is a receptor component with spatially restricted expression in the syncytial endosperm where endosperm transfer cells emerge) [Hertig 2020]
Names used in Hordeum vulgare subsp. vulgare: HORVU7Hr1G030040 [Hertig 2020]

Protein in Klebsiella oxytoca: zraS (Q9APE0) [Leonhartsberger 2001]
Natural substrates and products in Klebsiella oxytoca: the HydH/G system senses high periplasmic Zn2+ and Pb2+ concentrations and contributes to metal tolerance by activating the expression of zraP [Leonhartsberger 2001]
Names used in Klebsiella oxytoca: HydH [Leonhartsberger 2001]; sensor protein zraS [Leonhartsberger 2001]

Protein in Agrobacterium tumefaciens C58 / ATCC 33970: virA (P18540), chvG (Q07737) [Goodner 2001, Wood 2001]; virA (P18540) [Rogowsky 1990]; chvG (Q07737) [Charles 1993]
Natural substrates and products in Agrobacterium tumefaciens C58 / ATCC 33970: ATP + a protein -> ADP + a phosphoprotein (the two-component sensory transduction system chvG/chvI is required for virulence of Agrobacterium tumefaciens) [Charles 1993]

Protein in Enterococcus faecium: vanS (Q06240) [Rogowsky 1990, Arthur 1993]; vanS (Q06240) (BM4147) [Arthur 1992]
Natural substrates and products in Enterococcus faecium: ATP + a protein -> ADP + a phosphoprotein (the two-component regulatory system VanS-VanR activates a promoter used for cotranscription of the vanH, vanA, and vanX resistance genes) [Arthur 1992]
Names used in Enterococcus faecium: sensor protein vanS (vancomycin resistance protein vanS) [Arthur 1993]

Protein in Brevibacillus brevis: degS (P54663) [Louw 1994]
Subunits in Brevibacillus brevis: x * 43800 [Louw 1994]
Molecular weight in Brevibacillus brevis: 43800 Da (x * 43800) [Louw 1994]
Names used in Brevibacillus brevis: sensor protein degS [Louw 1994]

Protein in Bacteroides fragilis: rprX (Q08408) [Rasmussen 1993]
Natural substrates and products in Bacteroides fragilis: ATP + a protein -> ADP + a phosphoprotein (regulation of the levels of OmpF and OmpC is normally controlled by a multicomponent signal-transducing regulatory pair of proteins, EnvZ and OmpR. The effect RprX and RprY have on OmpF expression is mediated at the level of transcription. Thus, RprX and RprY may be interfering with the normal regulation of OmpF by OmpR and EnvZ) [Rasmussen 1993]
Cloning in Bacteroides fragilis: expression of these proteins from a multicopy plasmid vector in Escherichia coli [Rasmussen 1993]
Names used in Bacteroides fragilis: sensor protein rprX [Rasmussen 1993]

Protein in Methanosarcina mazei: MM_3101 (Q8PSH8), MM_3099 (Q8PSI0), MM_2773 (Q8PTE2), MM_2646 (Q8PTR6), MM_2178 (Q8PV00), MM_1931 (Q8PVN2), cheA (Q8PX97), cheA (Q8Q010) [Deppenmeier 2002]
Names used in Methanosarcina mazei: chemotaxis protein [Deppenmeier 2002]; sensory transduction protein kinase [Deppenmeier 2002]; two component system histidine kinase [Deppenmeier 2002]

Protein in Staphylococcus carnosus: studied in [Kamps 2004]
Metals and ions in Staphylococcus carnosus: Fe (enzyme contains 2-labile 1-2 iron-sulphur [4Fe-4S]2+ clusters of the FNR-type) [Kamps 2004]
Localisation in Staphylococcus carnosus: cytosol [Kamps 2004]
Names used in Staphylococcus carnosus: NreB [Kamps 2004]

Protein in Nicotiana tabacum: ETR1 (O48929) (var. Xanthi, histidine kinase NTHK2) [Zhang 2004]
Natural substrates and products in Nicotiana tabacum: ATP + protein L-histidine -> ADP + protein N-phospho-L-histidine (induced by dehydration and CaCl2. NTHK2 possesses Ser/Thr kinase activity in presence of Mn2+ and histidine kinase activity in presence of Ca2+) [Zhang 2004]
Purification in Nicotiana tabacum: histidine kinase NTHK2 [Zhang 2004]
Names used in Nicotiana tabacum: NTHK2 [Zhang 2004]

Protein in Streptomyces reticuli Tue54: gene senS [Bogel 2008]
Natural substrates and products in Streptomyces reticuli Tue54: the SenS/SenR system of Streptomyces reticuli regulates the expression of the redox regulator FurS, the catalase-peroxidase CpeB and the heme-binding protein HbpS. SenS/SenR also participates in sensing redox changes, mediated by HbpS. The heme-binding protein HbpS regulates the activity of the Streptomyces reticuli iron-sensing histidine kinase SenS in a redox-dependent manner, presence of SenS/SenR leads to the synthesis of extracellular redox active proteins, overview [Bogel 2008]
Substrates and products in Streptomyces reticuli Tue54: ATP + protein L-histidine -> ADP + protein N-phospho-L-histidine [Bogel 2008]; SenS performs autophosphorylation. HbpS/SenS interaction analysis, overview [Bogel 2008]

References:
[Kleerebezem 2003] Kleerebezem, M.; Boekhorst, J.; van Kranenburg, R.; et al. Complete genome sequence of Lactobacillus plantarum WCFS1 (2003), Proc. Natl. Acad. Sci. USA, 100, 1990-1995.
[Diep 1995] Diep, D.B.; Havarstein, L.S.; Nes, I.F. A bacteriocin-like peptide induces bacteriocin synthesis in Lactobacillus plantarum C11 (1995), Mol. Microbiol., 18, 631-639.
[Diep 1996] Diep, D.B.; Havarstein, L.S.; Nes, I.F. Characterization of the locus responsible for the bacteriocin production in Lactobacillus plantarum C11 (1996), J. Bacteriol., 178, 4472-4483.
[Diep 1994] Diep, D.B.; Havarstein, L.S.; Nissen-Meyer, J.; Nes, I.F. The gene encoding plantaricin A, a bacteriocin from Lactobacillus plantarum C11, is located on the same transcription unit as an agr-like regulatory system (1994), Appl. Environ. Microbiol., 60, 160-166.
[Sato-Nara 1999] Sato-Nara, K.; Yuhashi, K.I.; Higashi, K.; Hosoya, K.; Kubota, M.; Ezura, H. Stage- and tissue-specific expression of ethylene receptor homolog genes during fruit development in muskmelon (1999), Plant Physiol., 120, 321-330.
[Foster-Hartnett 1993] Foster-Hartnett, D.; Cullen, P.J.; Gabbert, K.K.; Kranz, R.G. Sequence, genetic, and lacZ fusion analyses of a nifR3-ntrB-ntrC operon in Rhodobacter capsulatus (1993), Mol. Microbiol., 8, 903-914.
[Jones 1989] Jones, R.; Haselkorn, R. The DNA sequence of the Rhodobacter capsulatus ntrA, ntrB and ntrC gene analogues required for nitrogen fixation (1989), Mol. Gen. Genet., 215, 507-516.
[Leonhartsberger 2001] Leonhartsberger, S.; Huber, A.; Lottspeich, F.; Bock, A. The hydH/G Genes from Escherichia coli code for a zinc and lead responsive two-component regulatory system (2001), J. Mol. Biol., 307, 93-105.
[Goodner 2001] Goodner, B.; Hinkle, G.; Gattung, S.; et al. Genome sequence of the plant pathogen and biotechnology agent Agrobacterium tumefaciens C58 (2001), Science, 294, 2323-2328.
[Rogowsky 1990] Rogowsky, P.M.; Powell, B.S.; Shirasu, K.; Lin, T.S.; Morel, P.; Zyprian, E.M.; Steck, T.R.; Kado, C.I. Molecular characterization of the vir regulon of Agrobacterium tumefaciens: complete nucleotide sequence and gene organization of the 28.63-kbp regulon cloned as a single unit (1990), Plasmid, 23, 85-106.
[Wood 2001] Wood, D.W.; Setubal, J.C.; Kaul, R.; et al. The genome of the natural genetic engineer Agrobacterium tumefaciens C58 (2001), Science, 294, 2317-2323.
[Kaminski 1991a] Kaminski, P.A.; Elmerich, C. Involvement of fixLJ in the regulation of nitrogen fixation in Azorhizobium caulinodans (1991), Mol. Microbiol., 5, 665-673.
[Kaminski 1991b] Kaminski, P.A.; Mandon, K.; Arigoni, F.; Desnoues, N.; Elmerich, C. Regulation of nitrogen fixation in Azorhizobium caulinodans: identification of a fixK-like gene, a positive regulator of nifA (1991), Mol. Microbiol., 5, 1983-1991.
[Hamblin 1993] Hamblin, M.J.; Shaw, J.G.; Kelly, D.J. Sequence analysis and interposon mutagenesis of a sensor-kinase (DctS) and response-regulator (DctR) controlling synthesis of the high-affinity C4-dicarboxylate transport system in Rhodobacter capsulatus (1993), Mol. Gen. Genet., 237, 215-224.
[Fleischmann 1995] Fleischmann, R.D.; Adams, M.D.; White, O.; et al. Whole-genome random sequencing and assembly of Haemophilus influenzae Rd (1995), Science, 269, 496-512.
[Langen 2000] Langen, H.; Takacs, B.; Evers, S.; Berndt, P.; Lahm, H.W.; Wipf, B.; Gray, C.; Fountoulakis, M. Two-dimensional map of the proteome of Haemophilus influenzae (2000), Electrophoresis, 21, 411-429.
[Louw 1994] Louw, M.E.; Reid, S.J.; James, D.M.; Watson, T.G. Cloning and sequencing the degS-degU operon from an alkalophilic Bacillus brevis (1994), Appl. Microbiol. Biotechnol., 42, 78-84.
[Pawlowski 1991] Pawlowski, K.; Klosse, U.; de Bruijn, F.J. Characterization of a novel Azorhizobium caulinodans ORS571 two-component regulatory system, NtrY/NtrX, involved in nitrogen fixation and metabolism (1991), Mol. Gen. Genet., 231, 124-138.
[Arthur 1992] Arthur, M.; Molinas, C.; Courvalin, P. The VanS-VanR two-component regulatory system controls synthesis of depsipeptide peptidoglycan precursors in Enterococcus faecium BM4147 (1992), J. Bacteriol., 174, 2582-2591.
[Arthur 1993] Arthur, M.; Molinas, C.; Depardieu, F.; Courvalin, P. Characterization of Tn1546, a Tn3-related transposon conferring glycopeptide resistance by synthesis of depsipeptide peptidoglycan precursors in Enterococcus faecium BM4147 (1993), J. Bacteriol., 175, 117-127.
[Charles 1993] Charles, T.C.; Nester, E.W. A chromosomally encoded two-component sensory transduction system is required for virulence of Agrobacterium tumefaciens (1993), J. Bacteriol., 175, 6614-6625.
[Rasmussen 1993] Rasmussen, B.A.; Kovacs, E. Cloning and identification of a two-component signal-transducing regulatory system from Bacteroides fragilis (1993), Mol. Microbiol., 7, 765-776.
[Deppenmeier 2002] Deppenmeier, U.; Johann, A.; Hartsch, T.; Merkl, R.; et al. The genome of Methanosarcina mazei: evidence for lateral gene transfer between bacteria and archaea (2002), J. Mol. Microbiol. Biotechnol., 4, 453-461.
[Kapatral 2002] Kapatral, V.; Anderson, I.; Ivanova, N.; et al. Genome sequence and analysis of the oral bacterium Fusobacterium nucleatum strain ATCC 25586 (2002), J. Bacteriol., 184, 2005-2018.
[Dervinis 2000] Dervinis, C.; Clark, D.G.; Barrett, J.E.; Nell, T.A. Effect of pollination and exogenous ethylene on accumulation of ETR1 homologue transcripts during flower petal abscission in geranium (Pelargonium x hortorum L.H. Bailey) (2000), Plant Mol. Biol., 42, 847-856.
[Kaneko 2001] Kaneko, T.; Nakamura, Y.; Wolk, C.P.; Kuritz, T.; et al. Complete genomic sequence of the filamentous nitrogen-fixing cyanobacterium Anabaena sp. strain PCC 7120 (2001), DNA Res., 8; 205-213, 227-253.
[Mutsuda 2003] Mutsuda, M.; Michel, K.P.; Zhang, X.; Montgomery, B.L.; Golden, S.S. Biochemical properties of CikA, an unusual phytochrome-like histidine protein kinase that resets the circadian clock in Synechococcus elongatus PCC 7942 (2003), J. Biol. Chem., 278, 19102-19110.
[Vakonakis 2004] Vakonakis, I.; Klewer, D.A.; Williams, S.B.; Golden, S.S.; LiWang, A.C. Structure of the N-terminal domain of the circadian clock-associated histidine kinase SasA (2004), J. Mol. Biol., 342, 9-17.
[Ning 2004] Ning, D.; Xu, X. alrO117, a two-component histidine kinase gene, is involved in heterocyst development in Anabaena sp. PCC 7120 (2004), Microbiology, 150, 447-453.
[Kamps 2004] Kamps, A.; Achebach, S.; Fedtke, I.; Unden, G.; Goetz, F. Staphylococcal NreB: An O2-sensing histidine protein kinase with an O2-labile iron-sulphur cluster of the FNR type (2004), Mol. Microbiol., 52, 713-723.
[Zhang 2004] Zhang, Z.G.; Zhou, H.L.; Chen, T.; Gong, Y.; Cao, W.H.; Wang, Y.J.; Zhang, J.S.; Chen, S.Y. Evidence for serine/threonine and histidine kinase activity in the tobacco ethylene receptor protein NTHK2 (2004), Plant Physiol., 136, 2971-2981.
[Bogel 2008] Bogel, G.; Schrempf, H.; Ortiz de Orue Lucana, D. The heme-binding protein HbpS regulates the activity of the Streptomyces reticuli iron-sensing histidine kinase SenS in a redox-dependent manner (2008), Amino Acids, 37, 681-691.
[Scaramozzino 2008] Scaramozzino, F.; White, A.; Perego, M.; Hoch, J.A. A unique GTP dependent sporulation sensor histidine kinase in Bacillus anthracis (2008), J. Bacteriol., 191, 687-692.
[Luo 2008] Luo, Y.; Yang, J.; Zhu, M.; Yan, J.; Mo, M.; Zhqng, K. Characterization of mutations in AlHK1 gene from Alternaria longipes: implication of limited function of two-component histidine kinase on conferring dicarboximide resistance (2008), J. Microbiol. Biotechnol., 18, 15-22.
[Yeo 2008] Yeo, K.J.; Kwak, S.N.; Kim, H.J.; Cheong, C.; Kim, M.H.; Jeon, Y.H. Expression and characterization of the integral membrane domain of bacterial histidine kinase SCO3062 for structural studies (2008), Biochem. Biophys. Res. Commun., 376, 409-413.
[Cheung 2009a] Cheung, J.; Le-Khac, M.; Hendrickson, W. Crystal structure of a histidine kinase sensor domain with similarity to periplasmic binding proteins (2009), Proteins Struct. Funct. Bioinform., 77, 235-241.
[Yeo 2013b] Yeo, K.J.; Kim, E.H.; Hwang, E.; Han, Y.H.; Eo, Y.; Kim, H.J.; Kwon, O.; Hong, Y.S.; Cheong, C.; Cheong, H.K. pH-Dependent structural change of the extracellular sensor domain of the DraK histidine kinase from Streptomyces coelicolor (2013), Biochem. Biophys. Res. Commun., 431, 554-559.
[Gendrin 2015] Gendrin, C.; Lembo, A.; Whidbey, C.; Burnside, K.; Berry, J.; Ngo, L.; Banerjee, A.; Xue, L.; Arrington, J.; Doran, K.S.; Tao, W.A.; Rajagopal, L. The sensor histidine kinase RgfC affects group B streptococcal virulence factor expression independent of its response regulator RgfA (2015), Infect. Immun., 83, 1078-1088.
[Xin 2020] Xin, X.; Cheng, C.; Du, G.; Chen, L.; Xue, C. Metabolic engineering of histidine kinases in Clostridium beijerinckii for enhanced butanol production (2020), Front. Bioeng. Biotechnol., 8, 214 .
[Adam 2020] Adam, K.; Lesperance, J.; Hunter, T.; Zage, P. The potential functional roles of NME1 histidine kinase activity in neuroblastoma pathogenesis (2020), Int. J. Mol. Sci., 21, 3319 .
[Hashiguchi 2020] Hashiguchi, Y.; Tezuka, T.; Mouri, Y.; Konishi, K.; Fujita, A.; Hirata, A.; Ohnishi, Y. Regulation of sporangium formation, spore dormancy, and sporangium dehiscence by a hybrid sensor histidine kinase in Actinoplanes missouriensis Relationship with the global transcriptional regulator TcrA (2020), J. Bacteriol., 202, e00228 .
[Zhao 2020] Zhao, H.; Duan, K.X.; Ma, B.; Yin, C.C.; Hu, Y.; Tao, J.J.; Huang, Y.H.; Cao, W.Q.; Chen, H.; Yang, C.; Zhang, Z.G.; He, S.J.; Zhang, W.K.; Wan, X.Y.; Lu, T.G.; Chen, S.Y.; Zhang, J.S. Histidine kinase MHZ1/OsHK1 interacts with ethylene receptors to regulate root growth in rice (2020), Nat. Commun., 11, 518 .
[Hertig 2020] Hertig, C.; Melzer, M.; Rutten, T.; Erbe, S.; Hensel, G.; Kumlehn, J.; Weschke, W.; Weber, H.; Thiel, J. Barley HISTIDINE KINASE 1 (HvHK1) coordinates transfer cell specification in the young endosperm (2020), Plant J., 103, 1869-1884 .